Candidate Homo sapiens genes, from OCR of the figure and alias matching: PTH, CTD, CKB

Caption: Key databases as primary resources for drug repositioning. Databases (DBs) can be divided into five classes, including Drug Design DB, Specific DB, Target-based DB, Tool-based DB, and Raw DB. The content of each DB is shown with an edge to the subcategories. Refer to for a full description. DBs with omics and high-throughput datasets are colored in yellow. Subcategories: 3D: three-dimensional information; CLI: clinical; CUA: curation; DI: disease; ENZ: enzyme; GE: gene target; GO: geographic; INT: integration; Lit: literature; MAU: manual; MO: molecular information; MT: multidrug; NB: net-base; PR: protein target; PTH: pathway; SDE: side effect; ST: simple tool; TR: software. Databases: ACHI: Achilles; ARREXP: ArrayExpress; BLGe: BaderLabGenes; BIOM: Biomodels; BMRB: Biological Magnetic Resonance Data Bank; CCOM: Cancer Common; CCLF: cancer cell line factory; CCLE: Cancer Cell Line Encyclopedia; CFBs: Clearity Foundation Biomarkers; CFCT: Clearity Foundation Clinical Trial; CGI: Cancer Genome Interpreter; ChBLI: The ChEMBL Bioactivity Database; CIViC: Clinical Interpretations of Variants in Cancer; CKB: The Jackson Laboratory Clinical Knowledgebase; CTDB: Cheminformatic Tools and Databases; CMI: Caris Molecular Intelligence; CORUM: comprehensive resource of mammalian protein complexes; CTR: Cancer Therapeutics Response Portal; CTD: The Comparative Toxicogenomics Database; CTRP: Clinical Trials Reporting Program; dGene: The Druggable Gene List; DGIdb: drug–gene interaction database; DMAP: Dependency Map; DMC: Drug Map Central; DNET: Drug-Disease Network database; DoCM: Database of Curated Mutations; DPTH: Drug Pathway database; DRUGB: DrugBank; DRHUB: drug repurposing hub; DRAR: Drug Repurposing Adverse Reaction; DSDB: Drug Signatures Database; DSIG: DrugSig; DTW: Drug Target Web; ENCODE: Encyclopedia of DNA Elements, Entrez, Ensembl; FDA: FDA Pharmacogenomic Biomarkers; FOGe: Foundation One Gene; GEO: Gene Expression Omnibus; GPIs: Guide To Pharmacology Interactions; GPCR: G-protein-coupled receptors assay bank; GDSC: Genomics of Drug Sensitivity in Cancer; GO: The Gene Ontology; GRNAi: GenomeRNAi; GSEA(MSigDB): Gene Set Enrichment Analysis; GSDB: Gene Set Database; GTPGe: Guide To Pharmacology Genes; HCa: Hingorani Casas; HIVRT: HIV Drug Resistance Database; HkG: Hopkins Groom; HTRCP: host transcriptional response connectivity map; L1000: Library of Integrated Network-based Cellular Signatures (LINCS) L1000; MCGCT: My Cancer Genome Clinical Trial; METN: Metlin; META: Metabolic Atlas; MskIm: Memorial Sloan Kettering IMPACT; NCI: Cancer Gene Index; NCATS: National Center for Advancing Translational Sciences; NNFIN: network-based similarity finder; ODB: Ontario database; OGEE: Online GEne Essentiality; OMDI: Omics Discovery Index (omicsdi); OncoKB: A Precision Oncology Knowledge Base; PACO: pathway commons; HPA: Protein Atlas; PBL: ProBiS-ligands; PDTD: Potential Drug-Target Database; PhGKB: The Pharmacogenomics Knowledgebase; PRIDE: PRoteomicsIDEntifications (PRIDE) database; PROM: Promiscuous; RepDB: Repurpose DB; RLa: RussLampel; SAINT: Significance Analysis of INTeractome; SBIOS: Swiss BIOisostere; SCYP: Super Cytochrome P450; SIDER: Side Effect Resource; SMPDB: Small Molecule Pathway Database; TALC: Targeted Agents in Lung Cancer; TCSBN: tissue- and cancer-specific biological networks; TDR: Tropical Diseases Research; TDGCT: The Druggable Genome (TDG) Clinical Trial; TEND: trends in the exploitation of novel drug targets; TTD: Therapeutic Target Database.
Paper: Applications of Genome-Wide Screening and Systems Biology Approaches in Drug Repositioning. Elyas Mohammadi, et al. Cancers (Basel). 2020 Sep;12(9):2694. PMC7563533, Figure 2
Pathway figure: Key databases as primary resources for drug repositioning
